Relations of Homo sapiens MIR891B in Comparative Toxicogenomics Database, through Pathway Commons

MIR891B is affected by benzo[a]pyrene [PMID 27901495].